MNXR194253: reaction in the MetaNetX namespace

Reaction: 2 malonyl-CoA + nicotinyl-CoA + H(+) = 4-hydroxy-6-(pyridin-3-yl)-2H-pyran-2-one + 2 CO2 + 3 CoA
Mass and charge balanced.

The same reaction in each source database:
- Rhea 64336: nicotinyl-CoA + 2 malonyl-CoA + H(+) = 4-hydroxy-6-(pyridin-3-yl)-2H-pyran-2-one + 2 CO2 + 3 CoA
